Text mining of the figure suggests these Homo sapiens genes: C4A, C3, C5, MASP2, MASP1, C7, C6, C9

Caption: Activation of the complement cascade and its role in tumorigenesis. The complement cascade can be activated via the classical, lectin, or alternative pathway; each of which results in the production of tumorigenic complement proteins. C3, C3a, C5, C5a, C9, and the membrane attack complex (MAC). Many of these complement fragments have been implicated as pro-tumorigenic molecules since they can enhance tumor angiogenesis or inhibit apoptosis, and thus facilitate tumor progression.
Paper: Immunological Effects and Therapeutic Role of C5a in Cancer. Victoria R. Darling, et al. Expert Rev Clin Immunol. ;11(2):255-263. PMC4637164, Figure 1
Pathway figure: Activation of the complement cascade and its role in tumorigenesis
